oxidized N-(fatty acyl)-ethanolamine
====================================

SwissLipids class SLM:000782265.
Parent class: N-acylethanolamines
Formula: C3H6NO2R
SMILES: *C(NCCO)=O
ChEBI: CHEBI:167118
Lipid structures in the class: 5